CTP biosynthesis via de novo pathway in Variovorax paradoxus (strain S110)

Class: Pyrimidine metabolism

Sub-pathway: CTP from UDP
Step 2 of 2: CTP synthase, gene pyrG (Vapar_3443), UniProt C5CSV3, EC 6.3.4.2
  UTP + L-glutamine + ATP + H2O = CTP + L-glutamate + ADP + phosphate + 2 H(+) [RHEA:26426]
  L-glutamine + H2O = L-glutamate + NH4(+) [RHEA:15889]
  UTP + NH4(+) + ATP = CTP + ADP + phosphate + 2 H(+) [RHEA:16597]
  Regulation: Allosterically activated by GTP, when glutamine is the substrate; GTP has no effect on the reaction when ammonia is the substrate. The allosteric effector GTP functions by stabilizing the protein conformation that binds the tetrahedral intermediate(s) formed during glutamine hydrolysis. Inhibited by the product CTP, via allosteric rather than competitive inhibition.
  Evidence for the pathway: by sequence model
